CSK (Homo sapiens): relations recorded in Comparative Toxicogenomics Database
This database curates links between chemicals and genes. Its gene-to-gene pairs are inferred by rule, often only because both genes are linked to the same chemical, so the cited papers may not show a direct effect.

CSK controls expression of CDKN1A [PMID 18644992]; CYP24A1 [PMID 20371703]; CYP7A1 [PMID 20371703].
CSK has its state changed by OGA.
CSK is affected by 17beta-estradiol [PMID 31614463]; 17beta-hydroxy-5alpha-androstan-3-one [PMID 29581250]; 2,3,7,8-tetrachlorodibenzodioxine [PMID 18796159, 21802500, 23152189, 33387578]; 4,4'-sulfonyldiphenol [PMID 34186270]; Dasatinib; Lactic Acid [PMID 30851411]; N(alpha)-methyl-L-tryptophan [PMID 31054353]; Selenium [PMID 19244175]; Vanadium [PMID 19000753]; aflatoxin B1 [PMID 22100608]; all-trans-retinoic acid [PMID 33167477]; arachidonic acid [PMID 18388244]; aristolochic acid A [PMID 33212167]; atrazine [PMID 22378314]; beauvericin [PMID 29203277]; benzo[a]pyrene [PMID 27901495, 33278487]; bisphenol A [PMID 34186270]; butan-1-ol [PMID 29432896]; caffeine [PMID 35688186]; calcitriol [PMID 20371703]; cannabidiol [PMID 30096889]; cobalt dichloride [PMID 19320972]; dicrotophos [PMID 28302478]; doxorubicin [PMID 29803840]; enzyme inhibitor [PMID 23301498].
CSK is affected by ethanol [PMID 29432896]; formaldehyde [PMID 23649840]; isobutanol [PMID 29432896]; ivermectin [PMID 32959892]; methyl methanesulfonate [PMID 23649840]; ponatinib [PMID 19878872]; potassium dichromate [PMID 11678601]; progesterone [PMID 18037150]; pyrazoles [PMID 12534346]; pyrimidines [PMID 12534346]; saracatinib [PMID 20371703]; sunitinib [PMID 31533062]; trichostatin A [PMID 28542535]; valproic acid [PMID 23179753].